Regulon: Zur regulon
Species: Sinorhizobium meliloti 1021
Database: RegPrecise 3
Biological process: Zinc homeostasis
Effector: Zinc ion, (Zn2+)
Regulator family: FUR
Regulator locus tag: SMc04242
Regulog: Zur - Rhizobiales
Regulator type: Transcription factor
Regulation mode: repressor
Size: 5 genes in 3 operons
Method: comparative genomics reconstruction; positions are relative to the first gene's start codon

Regulated operons:
- yciC. Site: GCTATGTTACGTTATTACGTTTA at -101 (score 5.3). Genes: yciC (SMc03799): Putative zinc chaperone, COG0523 family.
- znuA2. Site: TTGATGTAATAACATAACAACGC at -86 (score 5.5). Genes: znuA2 (SMc04245): Zinc ABC transporter, periplasmic-binding protein ZnuA.
- znuC2-znuB2-zur. Site: GCGTTGTTATGTTATTACATCAA at -114 (score 5.6). Genes: znuC2 (SMc04244): Zinc ABC transporter, ATP-binding protein ZnuC; znuB2 (SMc04243): Zinc ABC transporter, inner membrane permease protein ZnuB; zur (SMc04242): Zinc uptake regulation protein Zur.
